MNXR119669: 25S rRNA (uracil(2843)-N(3))-methyltransferase

Reaction: S-adenosyl-L-homocysteine (MNXM1102167) + an N3-methyluracil1498 in 16S rRNA (MNXM14042) + H(+) (MNXM1) = S-adenosyl-L-methionine (MNXM1363767) + a uracil2843 in 25S rRNA (MNXM148852)
Mass and charge balanced.
Compounds:
- S-adenosyl-L-homocysteine (MNXM1102167; chebi:57856), C14H20N6O5S, charge 0, SMILES NC1=NC=NC2=C1N=CN2[C@@H]1O[C@H](CSCC[C@H]([NH3+])C(=O)[O-])[C@@H](O)[C@H]1O
- an N3-methyluracil1498 in 16S rRNA (MNXM14042; metacycM:16S-rRNA-N3-methyluracil1498), C10H12N2O12P2*2, charge -2, SMILES [*]OP(=O)([O-])OC[C@H]1O[C@@H](N2C=CC(=O)N(C)C2=O)[C@H](O)[C@@H]1OP(=O)([O-])O[*]
- H(+) (MNXM1; mnx:PROTON), H, charge 1, SMILES [H+]
- S-adenosyl-L-methionine (MNXM1363767; chebi:59789), C15H23N6O5S, charge 1, SMILES C[S+](CC[C@H]([NH3+])C(=O)[O-])C[C@H]1O[C@@H](N2C=NC3=C2N=CN=C3N)[C@H](O)[C@@H]1O
- a uracil2843 in 25S rRNA (MNXM148852; metacycM:25S-rRNA-uracil-2843), C9H10N2O12P2*2, charge -2, SMILES [*]OP(=O)([O-])OC[C@H]1O[C@@H](N2C=CC(=O)NC2=O)[C@H](O)[C@@H]1OP(=O)([O-])O[*]
EC numbers: 2.1.1.312 (25S rRNA (uracil(2843)-N(3))-methyltransferase)

The same reaction in each source database:
- MetaCyc RXN-15845: S-adenosyl-L-methionine + a uracil2843 in 25S rRNA => S-adenosyl-L-homocysteine + an N3-methyluracil2843 in 25S rRNA + H+
